Transcription factor: Hltf (helicase-like transcription factor)
Species: Mus musculus
Database: TRRUST v2
Content: regulatory links found by sentence-based text mining and checked by hand

Targets, direction not stated (1):
- Scgb3a1 (secretoglobin, family 3A, member 1): PMID 23826137
